Pathway figure: Implications of Sphingolipids on Aging and Age-Related Diseases
Paper: Implications of Sphingolipids on Aging and Age-Related Diseases. Shengxin Li, et al. Front Aging. 2021;2:797320. PMC9261390, F1
Candidate Homo sapiens genes, from OCR of the figure and alias matching: DES, CERS4, CERS6, CERS2, CERS5, CERS1, CERS3, SPHK2, SPHK1

Caption: Sphingolipid synthesis pathways. Sphingolipid biosynthesis pathways. (A) The De novo sphingolipid pathway occurs in the endoplasmic reticulum (ER) where the condensation of serine and palmitoyl CoA by serine palmitoyltransferase (SPT) generates the backbone required for the synthesis of ceramide. Ceramide generated by the de novo pathway is then shuttled to the golgi apparatus (B) to be used as building blocks for the synthesis of sphingomyelin and other complex sphingolipids. (C) Exit from the sphingolipid synthesis pathways is initiated through S1P lyase where S1P cleavage results in hexadecenal and phosphoethanolamine which is further metabolized into palmitoyl CoA. (D) Catabolism of sphingolipids occurs in the lysosome where complex sphingolipids is broken down into ceramide which then is ultimately deacylated to sphingosine by acid ceramidase. Sphingosine then exits the lysosome and is synthesized back into ceramide to be further used where needed.
